# daidzein,[reduced NADPH---hemoprotein reductase]:oxygen oxidoreductase (2'-hydroxylating)
KEGG reaction R06606

Equation
Daidzein + [Reduced NADPH---hemoprotein reductase] + Oxygen <=> 2'-Hydroxydaidzein + [Oxidized NADPH---hemoprotein reductase] + H2O

Compounds
* H2O (C00001, H2O)
* Oxygen (C00007, O2)
* 2'-Hydroxydaidzein (C02495, C15H10O5)
* [Reduced NADPH---hemoprotein reductase] (C03024)
* [Oxidized NADPH---hemoprotein reductase] (C03161)
* Daidzein (C10208, C15H10O4)

Substrate-product pairs
* 2'-Hydroxydaidzein / Daidzein (RC00046)

Pathways
* Isoflavonoid biosynthesis (map00943)
* Biosynthesis of secondary metabolites (map01110)

Enzymes
* isoflavone 2'-hydroxylase (EC 1.14.14.90)

Orthologs
* isoflavone/4'-methoxyisoflavone 2'-hydroxylase (CYP81E, K13260)

Cross-references
* RHEA: 53211
